Organism: Homo sapiens

Regulation collected from pathway and interaction resources:
- CNTN1 (Contactin-1) acts on [this gene product] [Cellinker, Wang; PMID 32589946]
- LINGO4 (Leucine-rich repeat and immunoglobulin-like domain-containing nogo receptor-interacting protein 4) acts on [this gene product] [Cellinker; PMID 32589946]
- NRP2 (Neuropilin-2) acts on [this gene product] [Cellinker; PMID 32589946]
- PRKCA (Protein kinase C alpha type) inhibits [this gene product] [CA1, Cui2007, Wang; PMID 8999969]
- Signalling regulators without a cited paper, each acts on [this gene product]: ATM [SPIKE]
- AR (Androgen receptor) regulates transcription of [this gene product] [HTRIdb; PMID 20610535]
- Binding partners, no direction known: ABL1 [DOMINO, SPIKE; PMID 17474147]; CNTNAP1 [HPRD, Wang; PMID 11839274]; CRK [DOMINO, SPIKE; PMID 17474147]; FYN [DOMINO, SPIKE; PMID 17474147]; NCK1 [DOMINO, SPIKE; PMID 17474147]

Intercellular roles and location: adhesion, cell adhesion, cell surface, cell surface ligand, intracellular, plasma membrane, plasma membrane transmembrane, transmembrane, transmembrane predicted

Target: NFASC
Identifier: O94856
Protein name: Neurofascin